Ortholog: sulfide dehydrogenase subunit beta
KEGG ortholog K20203
Symbol: sudB
EC: 1.8.1.19

[Functional classification]
* KEGG Orthology (KO) > Not Included in Pathway or Brite > Unclassified: metabolism > Enzymes with EC numbers
* Enzymes > 1. Oxidoreductases > 1.8  Acting on a sulfur group of donors > 1.8.1  With NAD+ or NADP+ as acceptor > 1.8.1.19  sulfide dehydrogenase

[Cross-references]
* COG: COG0543

[References]
* Hagen WR et al. Novel structure and redox chemistry of the prosthetic groups of the iron-sulfur flavoprotein sulfide dehydrogenase from Pyrococcus furiosus; evidence for a [2Fe-2S] cluster with Asp(Cys)3 ligands. J Biol Inorg Chem 5:527-34 (2000) doi:10.1007/PL00021452
